Membrane trafficking in vestibular neurons enabled by nsfa Drer
GO-CAM causal activity model. Organism: Danio rerio.

Activities:
1. activity of nsfa [mutant phenotype: PMID 37027300]
   is causally upstream of or within vestibular reflex [mutant phenotype: PMID 37027300]

Gene products: nsfa